FYV4 (SGD:S000001101)
Organism: Saccharomyces cerevisiae S288C
Type: Gene Ontology causal activity model

Annotated activities:
- FYV4 acts in mitochondrial translation [PMID 28154081]
- FYV4 has structural constituent of ribosome [PMID 28154081]
Other statements:
- FYV4 (located in mitochondrion) [PMID 14562095]
- FYV4 (part of mitochondrial small ribosomal subunit) [PMID 28154081]